Curated lipid reactions of one Homo sapiens enzyme (SwissLipids):

1. H2O + 1,2-diacyl-sn-glycero-3-phospho-1D-myo-inositol-4,5-bisphosphate => 1D-myo-inositol 1,4,5-trisphosphate + 1,2-diacyl-sn-glycerol + H+ (RHEA:33180)
2. 1,2-diacyl-sn-glycero-3-phospho-1D-myo-inositol + H2O => H+ + 1,2-diacyl-sn-glycerol + D-myo-inositol 1-phosphate (RHEA:43485)

This is PLCB2 (1-phosphatidylinositol 4,5-bisphosphate phosphodiesterase beta-2, Q00722), Homo sapiens.